Drug: Flunarizine hydrochloride (JAN/USAN)
KEGG drug D01303

[Properties]
* Formula: C26H26F2N2. 2HCl
* Exact mass: 476.1598
* Mol weight: 477.41

[Efficacy]
* Antivertigo, Vasodilator, Calcium antagonist

[Targets]
* CACNA1-T

[Pathways of the targets]
* Calcium signaling pathway (hsa04020)

[Metabolism]
* Enzyme: CYP2D6

[Class]
* Cardiovascular agent
* DG01575  Calcium channel blocker
* DG01573  Calcium channel T type blocker
* Metabolizing enzyme substrate
* DG01644  CYP2D6 substrate

[Classification]
* Anatomical Therapeutic Chemical (ATC) classification > N NERVOUS SYSTEM > N07 OTHER NERVOUS SYSTEM DRUGS > N07C ANTIVERTIGO PREPARATIONS > N07CA Antivertigo preparations > N07CA03 Flunarizine
* Drug groups > Cardiovascular agent > DG01575  Calcium channel blocker > DG01573  Calcium channel T type blocker > DG01006  Flunarizine
* Drug groups > Metabolizing enzyme substrate > DG01644  CYP2D6 substrate > DG01006  Flunarizine
* Target-based classification of drugs > Ion channels > Voltage-gated ion channels > Calcium channels > CACNA1-T
* Drug metabolizing enzymes and transporters [br08309.html] > Drug metabolizing enzymes

[Comment]
* ATC code: N07CA03
* Chemical structure group: DG01006

[Cross-references]
* CAS: 30484-77-6
* PubChem: 7848366
* ChEBI: 31621
* LigandBox: D01303
* J-GLOBAL: J290.434I
